MNXR205265: reaction in the MetaNetX namespace

Reaction: 10,11-dihydro-12-epi-leukotriene B4 [side 1] = 10,11-dihydro-12-epi-leukotriene B4 [side 2]
Mass and charge balanced. Transport between compartments.
Compounds:
- 10,11-dihydro-12-epi-leukotriene B4 (MNXM1560359; vmhM:CE4988), C20H33O4, charge -1, SMILES CCCCC/C=C\CC(O)CC/C=C/C=C\C(O)CCCC(=O)[O-]

The same reaction in each source database:
- VMH HMR_1283: 10,11-dihydro-12-epi-leukotriene B4 [cytosol] => 10,11-dihydro-12-epi-leukotriene B4 [peroxisome]
- VMH HMR_1284: 10,11-dihydro-12-epi-leukotriene B4 [cytosol] => 10,11-dihydro-12-epi-leukotriene B4 [mitochondrion]
